Text mining of the figure suggests these Homo sapiens genes: SMAD2, TSC2, TSC1, PTEN

Caption: Factors and molecular mechanisms that influence ecdysone synthesis and the timing of critical weight attainment. Many environmentally sensitive pathways act to regulate the ecdysone synthesis pathway in a redundant manner. When one environmental signal is perturbed, another pathway steps in and allows pupariation, albeit with a delay. For example, starving larvae before they reach critical weight causes a delay because the prothoracic gland must rely on other inputs to initiate ecdysone synthesis. However, once ecdysone synthesis has been initiated it is irreversible. Thus, critical weight represents a switch rather than the maintenance of a state.
Paper: Integrating Body and Organ Size in Drosophila: Recent Advances and Outstanding Problems. Christen Kerry Mirth, et al. Front Endocrinol (Lausanne). 2012;3:49. PMC3356080, F4
Pathway figure: Factors and molecular mechanisms that influence ecdysone synthesis and the timing of critical weight attainment
